Baseline Plasma Tumor DNA (ctDNA) Correlates with PSA Kinetics in Metastatic Castration-Resistant Prostate Cancer (mCRPC) Treated with Abiraterone or Enzalutamide
Baseline Plasma Tumor DNA (ctDNA) Correlates with PSA Kinetics in Metastatic Castration-Resistant Prostate Cancer (mCRPC) Treated with Abiraterone or Enzalutamide. Vincenza Conteduca, et al. Cancers (Basel). 2022 May;14(9):2219. PMC9102454, F1

Correlation between ctDNA, AR amplification and PSA kinetics. The picture synthesizes the role of AR and its action mediated by various transcriptional co-regulators. Activation of target genes leads to biological responses including growth, survival and the production of PSA. The AR targeting agents could inhibit this pathway, but the onset of AR amplification can bypass this inhibition. ctDNA is released from dying cancer cells, or, more rarely, from living tumor cells that actively release DNA and exosomes into the circulation because of oncogenic properties. Abbreviations: AR, androgen receptor, ARE, androgen response elements; ctDNA, circulating tumor DNA; PSA, prostate specific antigen.
